leporin B biosynthesis

Organisms with evidence: not recorded in this copy
Source: MetaCyc
The source copy stores no step order; order and directions below are inferred from shared metabolites.

Identifier: PWY-8370
Pathway class: Siderophore and Metallophore Biosynthesis
Expected taxonomic range: saccharomyceta

Steps:
1. ATP + L-phenylalanine + acetyl-CoA + 5 malonyl-CoA + 6 NADPH + S-adenosyl-L-methionine + 8 H+ => 5-benzyl-4-hydroxy-3-[(2R,6E,8E)-2-methyldeca-6,8-dienoyl]-1,5-dihydropyrrol-2-one + AMP + diphosphate + 6 coenzyme A + 5 CO2 + 4 H2O + 6 NADP+ + S-adenosyl-L-homocysteine (RXN-23170)
   enzyme: leporin hybrid PKS-NRPS, gene not recorded
2. 5-benzyl-4-hydroxy-3-[(2R,6E,8E)-2-methyldeca-6,8-dienoyl]-1,5-dihydropyrrol-2-one + a reduced [NADPH-hemoprotein reductase] + oxygen + H+ => 4-hydroxy-3-[(2R,6E,8E)-2-methyldeca-6,8-dienoyl]-5-phenyl-1H-pyridin-2-one + an oxidized [NADPH-hemoprotein reductase] + 2 H2O (EC 1.14.19.-; RXN-23171)
   enzyme: leporin ring-expansion oxidase, gene not recorded
3. 4-hydroxy-3-[(2R,6E,8E)-2-methyldeca-6,8-dienoyl]-5-phenyl-1H-pyridin-2-one + NADPH + H+ => pre-leporin C + NADP+ (EC 1.1.1.-; RXN-23169)
   enzyme: pre-leporin C dehydrogenase, gene not recorded
4. pre-leporin C => leporin C + H2O (RXN-23166)
   enzyme: leporin cyclase, gene not recorded
5. leporin C + oxygen + a reduced [NADPH-hemoprotein reductase] => leporin B + H2O + an oxidized [NADPH-hemoprotein reductase] (EC 1.14.14.-; RXN-23167)
   enzyme: leporin C N-monooxygenase, gene not recorded
